EC 2.3.1.B16: taxoid C-13 O-phenylpropanoyltransferase (BRENDA)
Reaction: baccatin III + 3-amino-3-phenylpropanoyl-CoA = 3'-N-debenzoyltaxol + coenzyme A
Class: Transferases > Acyltransferases > Transferring groups other than aminoacyl groups
Synonyms: baccatin III 13-O-(3-amino-3-phenylpropanoyl)transferase, TAX7
BRENDA pathways: taxol biosynthesis

Walker, K.; Fujisaki, S.; Long, R.; Croteau, R. Molecular cloning and heterologous expression of the C-13 phenylpropanoid side chain-CoA acyltransferase that functions in Taxol biosynthesis (2002), Proc. Natl. Acad. Sci. USA, 99, 12715-12720.
Organisms: Taxus cuspidata
Protein: BAPT (Q8H2B5)
Natural substrates and products: baccatin III + 3-amino-3-phenylpropanoyl-CoA -> 3'-N-debenzoyl-2'-deoxytaxol + coenzyme A (the enzyme is involved in taxol biosynthesis)
Substrates and products: baccatin III + 3-amino-3-phenylpropanoyl-CoA -> 3'-N-debenzoyl-2'-deoxytaxol + coenzyme A (selective for 3-amino-3-phenylpropanoyl-CoA esters with a preference for beta-phenylalanoyl-CoA over 3-phenylisoserinoyl-CoA. alpha-Phenylalanoyl-CoA and N-benzoyl phenylisoserinoyl-CoA are not productive acyl donors; product: this enzymatic product is converted to 2'-deoxytaxol by chemical N-benzoylation, and the identity of this derivative is confirmed by spectrometric analyses); baccatin III + 3-phenylisoserinoyl-CoA -> ? + coenzyme A (selective for 3-amino-3-phenylpropanoyl-CoA esters with a preference for beta-phenylalanoyl-CoA over 3-phenylisoserinoyl-CoA. Activity with 3-phenylisoserinoyl-CoA is 40% of the activity with beta-phenylalanoyl-CoA. alpha-Phenylalanoyl-CoA and N-benzoyl phenylisoserinoyl-CoA are not productive acyl donors)
KM: 0.0024 mM for baccatin III (pH and temperature not specified in the publication); 0.0049 mM for 3-amino-3-phenylpropanoyl-CoA (pH and temperature not specified in the publication)
Subunits: x * 50000, SDS-PAGE; x * 50546, calculated from sequence
Molecular weight: 50000 Da (x * 50000, SDS-PAGE); 50546 Da (x * 50546, calculated from sequence)
pH optimum: 6.8 (recombinant enzyme)
Temperature optimum: 31 °C (assay at)
Cloning: expression in Escherichia coli BL21 (DE3)
Purification: partial
Names used: baccatin III 13-O-(3-amino-3-phenylpropanoyl)transferase; TAX7